Pathway figure: Computational Design of Auxotrophy-Dependent Microbial Biosensors for Combinatorial Metabolic Engineering Experiments
Paper: Computational Design of Auxotrophy-Dependent Microbial Biosensors for Combinatorial Metabolic Engineering Experiments. Naama Tepper, et al. PLoS One. 2011;6(1):e16274. PMC3025009, F4
Candidate Homo sapiens genes, from OCR of the figure and alias matching: MTR

Caption: The known E. coli auxotrophic to tryptophan has trpC gene knocked-out (marked with a red X), blocking the synthesis of tryptophan from an intermediate metabolite in the pentose phosphate pathway. Our predictions show that if only this gene is knocked-out then E. coli may be able to utilize indole as a substrate to produce tryptophan, suggesting that a biosensor strain whose growth should depend specifically on the presence of tryptophan should hence also have its indole-to-tryptophan pathway knocked-out (marked with a green X).
